Pathway figure: Cellular pathways involved in unfolded protein response (UPR) and endoplasmic reticulum (ER) stress response activation
Paper: Interplay between Endoplasmic Reticulum Stress and Large Extracellular Vesicles (Microparticles) in Endothelial Cell Dysfunction. Aisha Osman, et al. Biomedicines. 2020 Oct;8(10):409. PMC7599704, F1

Caption: Cellular pathways involved in unfolded protein response (UPR) and endoplasmic reticulum (ER) stress response activation. At resting state, the UPR stress sensors, protein kinase R (PKR)-like ER kinase (PERK), inositol-requiring enzyme (IRE-1α) and activating transcription factor (ATF-6) are kept in place by the chaperone immunoglobulin heavy chain binding protein (BiP). During metabolic stress conditions, such as in obesity and diabetes, accumulation of unfolded/misfolded proteins in the ER lumen leads to dissociation of BiP from UPR stress sensors to fix the unfolded/misfolded proteins inside the ER, while the stress sensors of UPR become available to activate downstream signaling. (i) PERK autophophorylates and dimerizes to become active and activates eukaryotic initiation factor (eIF-2α) through phosphorylation. Active eIF-2α attenuates general translation of proteins but selectively enhances the translation of ATF-4, which is then moved to the nucleus to promote transcription of genes involved in amino acid synthesis and apoptosis. ATF-4 is also involved in the negative feedback of PERK signaling by enhancing transcription of growth arrest and DNA damage inducible protein (GADD34) that activates protein phosphatase 1 (PP1) leading to PERK dephosphorylation and hence inactivation; (ii) IRE-1α autophosphorylates and dimerizes to be activated, then it splices X box-binding protein 1 (XBP-1) mRNA to the active XBP-1s. XBP-1s then translocates into the nucleus; (iii) ATF-6 is cleaved by proteases in the Golgi apparatus to become active. Both XBP-1s and cleaved ATF-6 move to the nucleus and facilitate the transcription of genes involved in protein folding and degradation (ER-associated degradation (ERAD) machinery). c-Jun-NH2-terminal kinase (JNK) proinflammatory and proapoptotic pathway is closely related to IRE-1α and can be activated after prolonged ER stress response [,].
